# STAT2
Organism: Homo sapiens

Complexes listed under this subunit:
1. STAT2/STAT6 complex: STAT6, STAT2 [ComplexPortal; PMID 14755292, 24058793]